Organism: Homo sapiens
Source: miRTarBase
Content: experimentally tested microRNA to target interactions; genes are those of the organism named

Repressed targets with strong evidence (2):
- HNF4A (hepatocyte nuclear factor 4 alpha): ELISA, Flow, Immunohistochemistry, Immunoprecipitaion, In situ hybridization, Luciferase reporter assay, Microarray, qRT-PCR, Western blot; PMID 22153071
- TRIM33 (tripartite motif containing 33): Luciferase reporter assay, qRT-PCR, Microarray, Western blot (site CGAAAUAUUGAAAUAAACCCG); PMID 25381221

Weak evidence from CLASH, PMID 23622248 (3):
- ATP5MC2 (ATP synthase membrane subunit c locus 2)
- TUT7 (terminal uridylyl transferase 7)
- H2AC6 (H2A clustered histone 6)

Weak evidence from HITS-CLIP, PMID 19536157 (1):
- MTRF1L (mitochondrial translation release factor 1 like)

Weak evidence from HITS-CLIP, PMID 23313552 (4):
DHFR2, NFYA, PARD3, PTPN14

Weak evidence from HITS-CLIP, PMID 23824327 (9):
SIX1 ERGIC2 ERAP2 RIOK3 CMBL SGCD SYNGAP1 RAB3IP ZNF175

Weak evidence from HITS-CLIP, PMID 27418678 (3):
ANO8, MIEF1, NCDN

Weak evidence from Microarray, PMID 23807165 (10):
AKTIP, CARD8, CFLAR, PERP, PTPRB, RAB12, RASSF8, TNFRSF10D, TP53INP2, ZEB1

Weak evidence from PAR-CLIP, PMID 20371350 (4):
AAK1 ZBTB18 SDCBP TFDP1

Weak evidence from PAR-CLIP, PMID 22012620 (2):
- GPR82 (G protein-coupled receptor 82)
- DYRK2 (dual specificity tyrosine phosphorylation regulated kinase 2)

Weak evidence from PAR-CLIP, PMID 22100165 (1):
- OR2A4 (olfactory receptor family 2 subfamily A member 4)

Weak evidence from PAR-CLIP, PMID 23446348 (12):
H3C4 TXNIP H2BC9 H2BC3 DMXL1 ZBTB47 HOXC8 RAB3B H2BC6 H1-2 H3C2 CSNK1E

Weak evidence from PAR-CLIP, PMID 23592263 (6):
IRF2BP2, HOXB13, EIF1AD, TENT4A, RTKN, RSRC2

Weak evidence from PAR-CLIP, PMID 26701625 (5):
- AGAP1 (ArfGAP with GTPase domain, ankyrin repeat and PH domain 1)
- ELF3 (E74 like ETS transcription factor 3)
- GPR107 (G protein-coupled receptor 107)
- ONECUT3 (one cut homeobox 3)
- ZBTB7A (zinc finger and BTB domain containing 7A)

microRNA: hsa-miR-629-5p
